Pathway: chorismate biosynthesis
Organism: Listeria welshimeri serovar 6b (strain ATCC 35897 / DSM 20650 / CCUG 15529 / CIP 8149 / NCTC 11857 / SLCC 5334 / V8)

Class: Metabolic intermediate biosynthesis

Sub-pathway: chorismate from D-erythrose 4-phosphate and phosphoenolpyruvate
Step 2 of 7: 3-dehydroquinate synthase, gene aroB (lwe1953), UniProt A0AK39, EC 4.2.3.4
  7-phospho-2-dehydro-3-deoxy-D-arabino-heptonate = 3-dehydroquinate + phosphate [RHEA:21968]
  Cofactors: Co(2+), Zn(2+), NAD(+)
  Location: Cytoplasm
  Evidence for the pathway: by sequence model
Step 3 of 7: 3-dehydroquinate dehydratase, gene aroD (lwe0462), UniProt A0AFU8, EC 4.2.1.10
  3-dehydroquinate = 3-dehydroshikimate + H2O [RHEA:21096]
  Function: Involved in the third step of the chorismate pathway, which leads to the biosynthesis of aromatic amino acids. Catalyzes the cis-dehydration of 3-dehydroquinate (DHQ) and introduces the first double bond of the aromatic ring to yield 3-dehydroshikimate.
  Evidence for the pathway: by sequence model
Step 6 of 7: 3-phosphoshikimate 1-carboxyvinyltransferase, gene aroA (lwe1949), UniProt A0AK35, EC 2.5.1.19
  3-phosphoshikimate + phosphoenolpyruvate => 5-O-(1-carboxyvinyl)-3-phosphoshikimate + phosphate [RHEA:21256]
  Location: Cytoplasm
  Evidence for the pathway: by sequence model
Step 7 of 7: Chorismate synthase, gene aroC (lwe1954), UniProt A0AK40, EC 4.2.3.5
  5-O-(1-carboxyvinyl)-3-phosphoshikimate = chorismate + phosphate [RHEA:21020]
  Cofactors: FMNH2
  Evidence for the pathway: by sequence model
